zifrosilone
Rattus norvegicus, Comparative Toxicogenomics Database, MeSH C082826

Zifrosilone results in increased secretion of protein:
- Ache (PMID 7821680)

Interactions in context:
- zifrosilone binds to and results in decreased activity of ACHE protein (PMID 7821680)
